Fscn1 (MGI:MGI:1352745)
Organism: Mus musculus
Type: Gene Ontology causal activity model

Annotated activities:
- Fscn1 has actin filament binding [PMID 11925108, PMID 17671164]
- Fscn1 acts causally upstream of or within actin filament bundle assembly [PMID 17671164]
- Fscn1 has protein binding; input Rufy3 [PMID 24720729]
Other statements:
- Fscn1 (located in filopodium) [PMID 15294161]